Organism: Proteus mirabilis HI4320
Source: RegPrecise 3
Regulator type: RNA regulatory element
Size: 2 genes in 1 operons
Method: comparative genomics reconstruction; positions are relative to the first gene's start codon

Regulated operons:
Operon btuB-murI
  Element: TCGTAGCATAGCGAT... at -271 (score 96.9)
  btuB (PMI3246): Outer membrane vitamin B12 receptor BtuB
  murI (PMI3247): Glutamate racemase (EC 5.1.1.3)

Regulon: Cobalamin regulon
Biological process: Cobalamin biosynthesis
Effector: Adenosylcobalamin
Regulator family: RF00174
Regulog: Cobalamin - Enterobacteriales
